FPGS (Homo sapiens): relations recorded in HumanCyc
These relations were computed from reaction records, so a cited paper may support only one of the underlying steps.

FPGS catalyses a step that follows the step catalysed by AADAT [PMID 1409616, 8662720, 12126930, 13069505, 18056995, 18056996 and 1 more]; AASS [PMID 235294, 1169916, 1409616, 6434529, 8662720, 10775527]; ABAT [PMID 1409616, 7721088, 7851425, 8662720, 10407778, 10777604 and 2 more]; ALDH4A1 [PMID 454616, 1409616, 2088925, 3944130, 8621661, 8662720 and 4 more]; ASNS [PMID 1409616, 2564390, 2886907, 8662720, 10777604]; BCAT1 [PMID 1409616, 6933702, 8662720, 9165094, 10777604, 16141215]; BCAT2 [PMID 1409616, 6933702, 8662720, 9165094, 10777604, 11170829 and 2 more]; CAD [PMID 19472, 1409616, 4684686, 8619816, 8662720, 10777604]; CISD1 [PMID 8662720, 36194135]; CTPS1 [PMID 1409616, 8662720, 10899599, 16179339, 16820675]; CTPS2 [PMID 1409616, 8662720, 10777604, 10899599, 16179339, 16820675]; FTCD [PMID 1409616, 7901203, 8662720, 10773664, 10777604, 12815595]; GFPT1 [PMID 1409616, 1460020, 8662720, 10198162, 10777604, 11842094 and 1 more]; GFPT2 [PMID 1409616, 1460020, 8662720, 10198162, 10777604, 11842094 and 1 more]; GGT5 [PMID 9080, 19463, 1409616, 2573352, 8662720, 8813074 and 5 more]; GLS [PMID 1409616, 3214421, 8662720, 10620514, 10719215, 11015561]; GLS2 [PMID 1409616, 3214421, 8662720, 10620514, 11015561, 17267261]; GMPS [PMID 1409616, 7706277, 8089153, 8662720, 10777604, 23816837]; GOT1 [PMID 1409616, 2225456, 2241899, 3346220, 6930651, 7113743 and 6 more]; GOT1L1 [PMID 8662720]; GOT2 [PMID 754189, 1409616, 1973834, 3346220, 6930651, 8662720 and 8 more]; GPT [PMID 1931970, 8662720, 10777604, 11863375]; GPT2 [PMID 1409616, 8662720, 10777604, 11863375, 19360321]; KYAT1 [PMID 8662720, 8908429, 10559215, 10756023, 10777604, 13357462 and 2 more]; KYAT3 [PMID 8662720].
FPGS catalyses a step that follows the step catalysed by NADSYN1 [PMID 1409616, 8662720, 10777604, 12547821]; OPLAH [PMID 1409616, 8662720, 9516961, 9751079, 10777604, 21651516]; PFAS [PMID 1409616, 8110788, 8662720, 18388293]; PPAT [PMID 762062, 1409616, 4348202, 4726295, 8106516, 8380692 and 4 more]; PSAT1 [PMID 8662720, 12633500]; SLC1A1 [PMID 1409616, 7914198, 8662720, 10777604, 11242046, 14530974 and 2 more]; SLC1A2 [PMID 1409616, 7521911, 8662720, 10777604, 11242046, 14530974 and 3 more]; SLC1A3 [PMID 1409616, 8662720, 11242046, 14730707, 16116111, 24578174]; SLC1A6 [PMID 1409616, 8662720, 10777604, 11242046, 14530974, 16116111 and 1 more]; TAT [PMID 1409616, 1973834, 6128088, 7999802, 8662720, 10777604 and 3 more].